MNXR170406: 8-demethyl-8-aminoriboflavin-5'-phosphate synthase

Reaction: 3 AH2 + 8-amino-8-demethylriboflavin 5'-phosphate + 2-oxoglutarate + CO2 = FMN + 3 A + O2 + L-glutamate + H2O
Not balanced or not checked.
Compounds:
- AH2 (MNXM1105763; chebi:17499), H4*, charge 0, SMILES [H][*]([H])([H])[H]
- 8-amino-8-demethylriboflavin 5'-phosphate (MNXM1364562; chebi:139569), C16H17N5O9P, charge -3, SMILES CC1=CC2=C(C=C1N)N(C[C@H](O)[C@H](O)[C@H](O)COP(=O)([O-])[O-])C1=NC(=O)[N-]C(=O)C1=N2
- 2-oxoglutarate (MNXM1368744; chebi:16810), C5H4O5, charge -2, SMILES O=C([O-])CCC(=O)C(=O)[O-]
- CO2 (MNXM13; chebi:16526), CO2, charge 0, SMILES O=C=O
- FMN (MNXM1364148; chebi:58210), C17H18N4O9P, charge -3, SMILES CC1=C(C)C=C2C(=C1)N=C1C(=O)[N-]C(=O)N=C1N2C[C@H](O)[C@H](O)[C@H](O)COP(=O)([O-])[O-]
- A (MNXM35; chebi:13193), H4*, charge 0, SMILES [H][*]([H])([H])[H]
- O2 (MNXM735438; chebi:15379), O2, charge 0, SMILES O=O
- L-glutamate (MNXM741173; chebi:29985), C5H8NO4, charge -1, SMILES [NH3+][C@@H](CCC(=O)[O-])C(=O)[O-]
- H2O (WATER; mnx:WATER), H2O, charge 0, SMILES [H]O[H]
EC numbers: 2.6.1.114 (8-demethyl-8-aminoriboflavin-5'-phosphate synthase)

The same reaction in each source database:
- Rhea 54992: FMN + L-glutamate + 3 A + O2 + H2O = 8-amino-8-demethylriboflavin 5'-phosphate + 2-oxoglutarate + 3 AH2 + CO2 + H(+)
